Predicting Variabilities in Cardiac Gene (SBML model, repository sybila/biodivine-boolean-models)

Publication: PMID 26207376

Gene interactions in cells can be represented by gene regulatory networks. A Boolean network models gene interactions according to rules where gene expression is represented by binary values (on / off or {1, 0}). In reality, however, the gene’s state can have multiple values due to biological properties. Furthermore, the noisy nature of the experimental design results in uncertainty about a state of the gene. Here we present a new Boolean network paradigm to allow intermediate values on the interval [0, 1]. As in the Boolean network, fixed points or attractors of such a model correspond to biological phenotypes or states. We use our new extension of the Boolean network paradigm to model gene expression in first and second heart field lineages which are cardiac progenitor cell populations involved in early vertebrate heart development. By this we are able to predict additional biological phenotypes that the Boolean model alone is not able to identify without utilizing additional biological knowledge. The additional phenotypes predicted by the model were confirmed by published biological experiments. Furthermore, the new method predicts gene expression propensities for modelled but yet to be analyzed genes.

Compartments: extracellular; cytosol

Species
- exogen_BMP2_I [extracellular]: symbol S_10; fixed. Bmp2 derived from neighboring tissue
- Fgf8 [cytosol]: symbol S_1; initial 0; levels 0-1. Fibroblast growth factor 8 Gene Name: FGF8 UniProt ID: P55075 Gene ID: 2253 SHF transcription factor
- exogen_CanWnt_I [cytosol]: symbol S_2; initial 0; levels 0-1. Canonical Wnt derived from neighboring tissue
- Mesp1  [cytosol]: symbol S_3; initial 0; levels 0-1. This node representsMesp1 and Mesp2. Gene Name: MESP1/MESP2 UniProt ID: Q9BRJ9/Q0VG99 Mesoderm posterior protein 1/ Mesoderm posterior protein 2 Gene ID: 55897/145873 transcription factor
- exogen_CanWnt_II [cytosol]: symbol S_4; initial 0; levels 0-1. Time delay of canonical Wnt derived from neighboring tissue
- Tbx5 [cytosol]: symbol S_5; initial 0; levels 0-1. T-box transcription factor TBX5 Gene Name: TBX5 UniProt ID: Q99593 Gene ID: 6910 FHF transcription factor
- Nkx2.5  [cytosol]: symbol S_6; initial 0; levels 0-1. Homeobox protein Nkx-2.5 Gene Name: NKX2-5 UniProt ID: P52952 Gene ID: 1482 transcription factor
- GATAs [cytosol]: symbol S_7; initial 0; levels 0-1. This node represents GATA4, GATA5, and GATA6. Transcription factor GATA-4/ Transcription factor GATA-5/Transcription factor GATA-6 Gene Name: GATA4/GATA5/GATA6 UniProt ID: P43694/Q9BWX5/Q92908 Gene ID: 14463/140628/2627
- Dkk1 [cytosol]: symbol S_8; initial 0; levels 0-1. Dickkopf-related protein 1 Gene Name: DKK1 UniProt ID: O94907 Gene ID: 22943 Signaling factor
- Foxc1.2 [cytosol]: symbol S_9; initial 0; levels 0-1. This node represents Foxc1 and Foxc2. Forkhead box protein C1/ Forkhead box protein C2 SHF transcription factor Gene Name: FOXC1/FOXC2 UniProt ID: Q12948/Q99958 Gene ID: 2296/2303
- Isl1 [cytosol]: symbol S_11; initial 0; levels 0-1. Insulin gene enhancer protein ISL-1 SHF transcription factor Gene Name: ISL1 UniProt ID: P61371 Gene ID: 3670
- canWnt [cytosol]: symbol S_12; initial 0; levels 0-1. canonical Wnt signaling
- exogen_BMP2_II [cytosol]: symbol S_13; initial 0; levels 0-1. Time delay of Bmp2 derived from neighboring tissue
- Tbx1 [cytosol]: symbol S_14; initial 0; levels 0-1. T-box transcription factor TBX1 Gene Name: TBX1 UniProt ID: O43435 Gene ID: 6899 SHF transcription factor
- Bmp2 [cytosol]: symbol S_15; initial 0; levels 0-1. Gene Name: BMP2 Bone morphogenetic protein 2 UniProt ID: P12643 Gene ID: 650 Signaling factor

Logical rules
- Fgf8 [cytosol]: level 1 if S_14 = 1 and not (S_3 = 1) or S_9 = 1 and not (S_3 = 1); otherwise 0
   inputs: Tbx1 [cytosol] (activates), Mesp1  [cytosol] (inhibits), Foxc1.2 [cytosol] (activates)
   Mesp1 inhibits Fgf8. Tbx1 activates Fgf8. Foxc1.2 activates Fgf8.
- Mesp1  [cytosol]: level 1 if S_12 = 1 and not (S_13 = 1); otherwise 0
   inputs: canWnt [cytosol] (activates), exogen_BMP2_II [cytosol] (inhibits)
   canWnt activates Mesp1. exogen_BMP2_II inhibits Mesp1.
- exogen_CanWnt_II [cytosol]: level 1 if S_2 = 1; otherwise 0
   inputs: exogen_CanWnt_I [cytosol] (activates)
   exogen_CanWnt_I activates exogen_CanWnt_II.
- Tbx5 [cytosol]: level 1 if S_5 = 1 and not (S_14 = 1 or S_8 = 1 and not (S_5 = 1) and not (S_3 = 1) or S_12 = 1) or S_3 = 1 and not (S_14 = 1 or S_8 = 1 and not (S_5 = 1) and not (S_3 = 1) or S_12 = 1) or S_6 = 1 and not (S_14 = 1 or S_8 = 1 and not (S_5 = 1) and not (S_3 = 1) or S_12 = 1); otherwise 0
   inputs: Tbx1 [cytosol] (inhibits), canWnt [cytosol] (inhibits), Tbx5 [cytosol] (dual effect), Dkk1 [cytosol] (inhibits), Mesp1  [cytosol] (dual effect), Nkx2.5  [cytosol] (activates)
   Mesp1 activates Tbx5. Tbx1 inhibits Tbx5. Tbx5 activates Tbx5. Dkk1 inhibits Tbx5 when Mesp1 and Tbx5 are inactive. canWnt inhibits Tbx5. Nkx2.5 activates Tbx5.
- Nkx2.5  [cytosol]: level 1 if S_5 = 1 or S_7 = 1 and S_15 = 1 or S_11 = 1 and S_7 = 1 or S_14 = 1 or S_3 = 1 and S_8 = 1; otherwise 0
   inputs: Isl1 [cytosol] (activates), Tbx1 [cytosol] (activates), Tbx5 [cytosol] (activates), GATAs [cytosol] (activates), Dkk1 [cytosol] (activates), Mesp1  [cytosol] (activates), Bmp2 [cytosol] (activates)
   Bmp2 in conjunction with GATAs activates Nkx2.5. IsI1 in conjunction with GATAs activates Nkx2.5. Tbx5 activates Nkx2.5. Mesp1 in conjunction with DKK1 activates Nkx2.5. Tbx1 activates Nkx2.5.
- GATAs [cytosol]: level 1 if S_3 = 1 or S_6 = 1 or S_5 = 1; otherwise 0
   inputs: Tbx5 [cytosol] (activates), Mesp1  [cytosol] (activates), Nkx2.5  [cytosol] (activates)
   Mesp1 activates GATA4. Nkx2.5. activates GATA6. Tbx5 activates GATAs.
- Dkk1 [cytosol]: level 1 if S_12 = 1 and not (S_13 = 1) or S_3 = 1; otherwise 0
   inputs: canWnt [cytosol] (activates), Mesp1  [cytosol] (activates), exogen_BMP2_II [cytosol] (inhibits)
   Mesp1 activates Dkk1. exogen_BMP_II inhibits Dkk1. canWnt activates Dkk1.
- Foxc1.2 [cytosol]: level 1 if S_12 = 1 and S_4 = 1; otherwise 0
   inputs: canWnt [cytosol] (activates), exogen_CanWnt_II [cytosol] (activates)
   canWnt with exogen_CanWnt activates Foxc1.2.
- Isl1 [cytosol]: level 1 if S_3 = 1 or S_14 = 1 or S_12 = 1 and S_4 = 1 or S_1 = 1; otherwise 0
   inputs: Fgf8 [cytosol] (activates), Tbx1 [cytosol] (activates), canWnt [cytosol] (activates), Mesp1  [cytosol] (activates), exogen_CanWnt_II [cytosol] (activates)
   Mesp1 activates IsI1. Fgf8 activates IsI1. canWnt in conjunction with exogen_CanWnt activates Isl1. Tbx1 activates IsI1.
- canWnt [cytosol]: level 1 if S_4 = 1; otherwise 0
   inputs: exogen_CanWnt_II [cytosol] (activates)
   canWnt is activated by exogen_CanWnt_II.
- exogen_BMP2_II [cytosol]: level 1 if S_10 = 1; otherwise 0
   inputs: exogen_BMP2_I [extracellular] (activates)
   exogen_BMP2_I activates exogen_BMP2_II.
- Tbx1 [cytosol]: level 1 if S_9 = 1; otherwise 0
   inputs: Foxc1.2 [cytosol] (activates)
   Foxc1.2 activates Tbx1.
- Bmp2 [cytosol]: level 1 if S_13 = 1 and not (S_12 = 1); otherwise 0
   inputs: canWnt [cytosol] (inhibits), exogen_BMP2_II [cytosol] (activates)
   canWnt inhibits Bmp2. Bmp2 is activated by exogen_BMP2_II.